A compound

Properties
* Formula: C13H16O3
* Exact mass: 220.1099
* Mol weight: 220.2643

The compound described above: 1,2-Dimethoxy-4-[2-(2-propenyloxy)ethenyl]-benzene
KEGG compound C12263

Cross-references
* PubChem: 14408
* ChEBI: 31036
* NIKKAJI: J820.781J
